The Chlamydial Inclusion Membrane Protein, MrcA (MrcA) Family (TC 8.A.229)

Transporter Classification Database family. Class 8: Accessory Factors Involved in Transport; subclass 8.A: Auxiliary transport proteins. 3 transport systems.

8.A.229.1.1  Penicillin binding protein, MrcA of 428 aas and 1 - 3 TMSs. This inclusion membrane protein interacts with the inositol trisphosphate receptor (IP3R) (TC# 1.A.3.2.6) influencing Ca2+ fluxes between the ER and the cytoplasm (Chamberlain et al. 2022).
  Example: MrcA of Chlamydia trachomatis
  Protein: CRH68686.1 - Penicillin-binding protein 1A - Chlamydia trachomatis - 1 TMS

8.A.229.1.2  Membrane peptidoglycan carboxypeptidase of 847 aas and 1 N-terminal TMS.
  Example: PCP of Streptomyces avidinii
  Protein: RAS33480.1 - membrane peptidoglycan carboxypeptidase - Streptomyces avidinii - 1 TMS

8.A.229.1.3  K03693 penicillin-binding protein (PBP) of 766 aas and 1 N-terminal TMS.
  Example: PBP of Streptococcus dysgalactiae subsp. equisimilis AC-2713
  Protein: CCI61643.1 - K03693 penicillin-binding protein - Streptococcus dysgalactiae subsp. equisimilis AC-2713 - 1 TMS